Unifying model of Vpr function
HIV-1 Vpr antagonizes innate immune activation by targeting karyopherin-mediated NF-κB/IRF3 nuclear transport. Hataf Khan, et al. eLife. 2020;9:e60821. PMC7759385, SF7_1

(1) Stimulation of various PRRs results in activation of transcription factors such as IRF3 and NF-κB. To activate ISGs or proinflammatory genes expression, NF-κB and IRF3 translocate to the nucleus via the classical Karyopherin-α/β-dependent nuclear import pathway. (2) Nuclear import of a plasmid transfected into cellular cytoplasm is essential for gene expression. Transcription factors such as IRF3 and NF-κB bind to their cognate response elements present in the promoter of the plasmid and allow nuclear import via the classical karyopherin-α/β-dependent pathway () as well as transcription. (3) HIV-1-based vectors deliver genes to the nucleus in a karyopherin-α/β-independent manner. Vpr localizes to the nuclear pores and targets karyopherin-α-dependent nuclear import in a DCAF1 E3 ubiquitin ligase-dependent manner. This inhibits nuclear translocation of transcription factors such as IRF3 and NF-κB and subsequent antiviral ISG expression. This also inhibits IRF3 and NF-κB-dependent plasmid expression or nuclear import but does not impact lentiviral gene delivery.
